Pathway figure: The role of Wnt7a-induced hsa-miR29b expression in NSCLC proliferation
Paper: hsa-miR29b, a critical downstream target of non-canonical Wnt signaling, plays an anti-proliferative role in non-small cell lung cancer cells via targeting MDM2 expression. Sreedevi Avasarala, et al. Biol Open. 2013 Jul 15;2(7):675-685. PMC3711035, F5
Automatic matches of the figure's words to Mus musculus gene names (unchecked): Fzd9, Wnt7a, Mdm2

Caption: Wnt7a/Fzd9 signaling leads to induction hsa-miR29b, which is mediated by ERK5 and PPARγ. The hsa-miR29b expression targets MDM2 mRNA to degradation, which results in increased p53 levels and reduced cell proliferation. In NSCLC, on the contrary, absence of Wnt7a fails to activate Wnt7a/Fzd9 pathway, which blocks induction of hsa-miR29b expression. Loss in hsa-miR29b expression results in increased MDM2 levels reduced p53 expression and increased cell proliferation.
